single-minded
KEGG ortholog K09100
Symbol: SIM

## Functional classification
KEGG Orthology (KO) > Brite Hierarchies > Protein families: genetic information processing > Transcription factors
Transcription factors > Eukaryotic type > Basic helix-loop-helix (bHLH) > Factors with PAS domain

## Genes in model organisms
Homo sapiens (human): SIM1, SIM2
Mus musculus (house mouse): Sim1, Sim2
Drosophila melanogaster (fruit fly): sim
Rattus norvegicus (rat): Sim2, Sim1
Danio rerio (zebrafish): sim1a, sim1b

## References
Chrast R et al. Cloning of two human homologs of the Drosophila single-minded gene SIM1 on chromosome 6q and SIM2 on 21q within the Down syndrome chromosomal region. Genome Res 7:615-24 (1997) PMID:9199934
Kasai Y et al. Specification of the Drosophila CNS midline cell lineage: direct control of single-minded transcription by dorsal/ventral patterning genes. Gene Expr 7:171-89 (1998) PMID:9840810
